1-Acyl-sn-glycero-3-phosphoethanolamine dodecanoyl (cpd15313) in ModelSEED biochemistry

formula C17H36NO7P, charge 0, mass 397.0

BiGG 1agpe120

Formed in:
- H2O + phosphatidylethanolamine didodecanoyl <=> H+ + ddca + 1-Acyl-sn-glycero-3-phosphoethanolamine dodecanoyl (rxn09151, EC 3.1.1.4)
Consumed in:
- H2O + 1-Acyl-sn-glycero-3-phosphoethanolamine dodecanoyl <=> H+ + Glycerophosphoethanolamine + ddca (rxn08803, EC 3.1.1.5)